MNXR108534: 3-methyloxindole:NADP+ oxidoreductase

Reaction: H(+) + 3-methyleneoxindole + NADPH = 3-methyloxindole + NADP(+)
Mass and charge balanced.
EC numbers: 1.3.1.17 (3-methyleneoxindole reductase)

The same reaction in each source database:
- KEGG R03930 (3-methyloxindole:NADP+ oxidoreductase): 3-Methyloxindole + NADP+ <=> 3-Methyleneoxindole + NADPH + H+
- MetaCyc 3-METHYLENEOXINDOLE-REDUCTASE-RXN: 3-methyloxindole + NADP+ <= 3-methyleneoxindole + NADPH + H+
- Rhea 20257: 3-methyloxindole + NADP(+) = 3-methyleneoxindole + NADPH + H(+)
- ModelSEED rxn02763 (3-methyloxindole:NADP+ oxidoreductase; 3-methyl-1,3-dihydroindol-2-one:NADP+ oxidoreductase; 3-methyleneoxindole reductase; R03930): NADP + 3-Methyloxindole = NADPH + H+ + 3-Methyleneoxindole
